A scenario is the conversion of a defined substrate into a defined product. Each reaction list is pooled over the scenarios named above it and their alternative paths, so a single conversion may use only some of its reactions.

Scenario: Pyruvate to Butane23diol (2 paths)
  NAD + (S,S)-2,3-Butanediol <=> NADH + H+ + ACTN (EC 1.1.1.76)
  ACTN <=> (S)-Acetoin (EC 5.1.2.4)
  NAD + BDOH <=> NADH + H+ + ACTN (EC 1.1.1.4)
  H+ + ALCTT => CO2 + ACTN (EC 4.1.1.5)
  NAD + (R)-Acetoin <=> NADH + H+ + DTYL (EC 1.1.1.303)
  CO2 + 2-Hydroxyethyl-ThPP <=> Pyruvate + TPP + H+ (EC 1.2.4.1, 2.2.1.6, 4.1.1.1)
  TPP + ALCTT <=> Pyruvate + 2-Hydroxyethyl-ThPP (EC 2.2.1.6)

Name of this SEED subsystem: Acetoin, butanediol metabolism